Curated chemical-gene interactions, Comparative Toxicogenomics Database
Organism: Danio rerio

Interactions in context:
- the compound inhibits the reaction [[6-fluorotestosterone co-treated with Norgestrel] binds to and results in increased activity of AR protein] (PMID 33049310)
- the compound binds to and results in increased activity of ESR1 protein (PMID 33049310)
- the compound binds to and results in increased activity of ESR2A protein (PMID 33049310)
- the compound binds to and results in increased activity of ESR2B protein (PMID 33049310)
- the compound binds to and results in increased activity of THRB protein (PMID 33049310)

Compound: bromuconazole (MeSH C573694)
